# Chronic inflammatory demyelinating polyradiculoneuropathy
KEGG disease H01527
Category: Immune system disease; Nervous system disease

Chronic inflammatory demyelinating polyradiculoneuropathy (CIDP) is a polyneuropathy that is often disabling, with more than 50% of patients reported as having temporary disability, and about 10% eventually becoming persistently disabled. The core clinical features are a chronic progressive or relapsing and remitting, symmetrical, and sensory and motor polyradiculoneuropathy causing weakness of proximal and distal muscles. The etiology is suspected to be of autoimmune origin, and the diagnosis is typically based on clinical history, neurologic examination, electrophysiologic studies, cerebrospinal fluid (CSF) studies, and pathologic examination. CIDP often responds to immune therapies including corticosteroids, plasma exchange, and high-dose intravenous immunoglobulin (IVIg).

Classification
* Human diseases in ICD-11 classification > 08 Diseases of the nervous system > Disorders of nerve root, plexus or peripheral nerves > Polyneuropathy > 8C01  Inflammatory polyneuropathy

Cross-references
* ICD-11: 8C01.3
* MeSH: D020277

References
* Press R et al. Steroids for chronic inflammatory demyelinating polyradiculoneuropathy: evidence base and clinical practice. Acta Neurol Scand 133:228-38 (2016) doi:10.1111/ane.12519
* Nobile-Orazio E and Gallia F. Update on the treatment of chronic inflammatory demyelinating polyradiculoneuropathy. Curr Opin Neurol 28:480-5 (2015) doi:10.1097/WCO.0000000000000232
* Kleyman I and Brannagan TH 3rd. Treatment of chronic inflammatory demyelinating polyneuropathy. Curr Neurol Neurosci Rep 15:47 (2015) doi:10.1007/s11910-015-0563-z
* Hughes RA et al. Pathogenesis of chronic inflammatory demyelinating polyradiculoneuropathy. J Peripher Nerv Syst 11:30-46 (2006) doi:10.1111/j.1085-9489.2006.00061.x
